Flame Retardants (part 1 of 4)
Mus musculus, Comparative Toxicogenomics Database, MeSH D005411

Flame Retardants results in increased expression of protein:
- Actb, Actg2, Atp6v1a, Btf3l4, Capza2, Capzb, Cfl1, Ddx3x, Dnm1, Dpysl3, Eef2, Fabp5, Fabp7, Hdgfl3, Hspa4, Idh1, Klc2, Lrpap1, Mapt, Ndufv2, Nefl, Nefm, Pdia4, Phgdh, Pitpnb, Ppa2, Ppp1r7, Sh3bgrl, Snap29, Stip1, Stoml2, Thop1, Tkt, Tmod2, Tpm3, Uqcrc2 (PMID 18550172)
- Atp5f1b, Cct2, Eno1, Eno2, Gap43, Hspa9, Idh3a, Rpsa, Snca (PMID 16451863)
- Ccl17, Ccl22 (PMID 22972382)

Flame Retardants results in decreased expression of protein:
- Aco2, Actb, Actg2, Apoa4, Atp5pd, Atp5pf, Basp1, Calr, Capza1, Ddx1, Dpysl3, Erp29, Ezr, Fabp5, Gapdh, Glul, Gpd2, Gsto1, Hspa5, Hspa8, Hspa9, Hspd1, Idh1, Mapt, Ndufv2, Pdia3, Ppp1r7, Psmc3, Stip1, Tmod2, Tpm1, Uchl1, Usp14, Vcp, Ywhaz (PMID 18550172)
- Alb, Glo1, Stmn1 (PMID 16451863)
- Gria1, Grin2b (PMID 17589592)

Flame Retardants results in increased expression of mRNA:
- Abcb11, Cacna1g, Cacna1h, Cacna1i, Cyp2b10, Cyp3a11, Ghsr, Insr, Kcnq2, Kcnq3, Kcnq5, Kiss1, Lepr, Nr0b2, Pomc, Pparg, Slc51b, Trpc5 (PMID 29112739)

Flame Retardants results in decreased expression of mRNA:
- Cartpt, Cd36, Esr1, Ghsr, Npy (PMID 29112739)
- Cyp11a1 (PMID 22867812)

Flame Retardants results in increased activity of protein:
- Nr1h4, Nr1i2 (PMID 29112739)
- Nr1i3 (PMID 19746742)

Flame Retardants analog results in increased expression of protein:
- Cd86, Il4 (PMID 22972382)

Flame Retardants results in increased expression of:
- Cyp1a1, Cyp1a2 (PMID 18774282)

Flame Retardants affects the activity of protein:
- Ache (PMID 21787616)

Flame Retardants results in decreased expression of protein modified form:
- Camk2a (PMID 17589592)

Flame Retardants results in decreased activity of protein:
- Nr1i3 (PMID 19746742)

Interactions in context:
- ESR1 gene mutant form inhibits the reaction [Flame Retardants results in increased expression of ABCB11 mRNA] (PMID 29112739)
- [Flame Retardants results in increased abundance of 2,2',4,4'-tetrabromodiphenyl ether] which results in increased expression of ABCC5 mRNA (PMID 38995820)
- [Flame Retardants results in increased abundance of hexabromocyclododecane] which results in increased expression of ABCC5 mRNA (PMID 38995820)
- [Flame Retardants results in increased abundance of 2,2',4,4'-tetrabromodiphenyl ether] which results in decreased expression of ABCG2 mRNA (PMID 38995820)
- [Flame Retardants results in increased abundance of hexabromocyclododecane] which results in decreased expression of ABCG2 mRNA (PMID 38995820)
- [Flame Retardants results in increased abundance of 2,2',4,4'-tetrabromodiphenyl ether] which results in decreased expression of ACACA mRNA (PMID 38995820)
- [Flame Retardants results in increased abundance of hexabromocyclododecane] which results in decreased expression of ACACA mRNA (PMID 38995820)
- [Flame Retardants results in increased abundance of 2,2',4,4'-tetrabromodiphenyl ether] which results in decreased expression of ACKR3 mRNA (PMID 38995820)
- [Flame Retardants results in increased abundance of hexabromocyclododecane] which results in decreased expression of ACKR3 mRNA (PMID 38995820)
- [Flame Retardants results in increased abundance of 2,2',4,4'-tetrabromodiphenyl ether] which results in increased expression of ACOT13 mRNA (PMID 38995820)
- [Flame Retardants results in increased abundance of hexabromocyclododecane] which results in increased expression of ACOT13 mRNA (PMID 38995820)
- [Flame Retardants results in increased abundance of 2,2',4,4'-tetrabromodiphenyl ether] which results in increased expression of ACOX1 mRNA (PMID 38995820)
- [Flame Retardants results in increased abundance of hexabromocyclododecane] which results in increased expression of ACOX1 mRNA (PMID 38995820)
- [Flame Retardants results in increased abundance of 2,2',4,4'-tetrabromodiphenyl ether] which results in increased expression of ADH5 mRNA (PMID 38995820)
- [Flame Retardants results in increased abundance of hexabromocyclododecane] which results in increased expression of ADH5 mRNA (PMID 38995820)
- [Flame Retardants results in increased abundance of 2,2',4,4'-tetrabromodiphenyl ether] which results in increased expression of ADI1 mRNA (PMID 38995820)
- [Flame Retardants results in increased abundance of hexabromocyclododecane] which results in increased expression of ADI1 mRNA (PMID 38995820)
- ESR1 gene mutant form inhibits the reaction [Flame Retardants results in increased expression of AGRP mRNA] (PMID 29112739)
- [Flame Retardants results in increased abundance of 2,2',4,4'-tetrabromodiphenyl ether] which results in increased expression of AHCYL2 mRNA (PMID 38995820)
- [Flame Retardants results in increased abundance of hexabromocyclododecane] which results in increased expression of AHCYL2 mRNA (PMID 38995820)
- [Flame Retardants results in increased abundance of 2,2',4,4'-tetrabromodiphenyl ether] which results in increased expression of AKIRIN2 mRNA (PMID 38995820)
- [Flame Retardants results in increased abundance of hexabromocyclododecane] which results in increased expression of AKIRIN2 mRNA (PMID 38995820)
- [Flame Retardants results in increased abundance of 2,2',4,4'-tetrabromodiphenyl ether] which results in increased expression of ALS2 mRNA (PMID 38995820)
- [Flame Retardants results in increased abundance of hexabromocyclododecane] which results in increased expression of ALS2 mRNA (PMID 38995820)
- [Flame Retardants results in increased abundance of 2,2',4,4'-tetrabromodiphenyl ether] which results in decreased expression of ANGPTL4 mRNA (PMID 38995820)
- [Flame Retardants results in increased abundance of hexabromocyclododecane] which results in decreased expression of ANGPTL4 mRNA (PMID 38995820)
- [Flame Retardants results in increased abundance of 2,2',4,4'-tetrabromodiphenyl ether] which results in increased expression of ANKHD1 mRNA (PMID 38995820)
- [Flame Retardants results in increased abundance of hexabromocyclododecane] which results in increased expression of ANKHD1 mRNA (PMID 38995820)
- [Flame Retardants results in increased abundance of 2,2',4,4'-tetrabromodiphenyl ether] which results in increased expression of AP3S2 mRNA (PMID 38995820)
- [Flame Retardants results in increased abundance of hexabromocyclododecane] which results in increased expression of AP3S2 mRNA (PMID 38995820)
- [Flame Retardants results in increased abundance of 2,2',4,4'-tetrabromodiphenyl ether] which results in decreased expression of APCDD1 mRNA (PMID 38995820)
- [Flame Retardants results in increased abundance of hexabromocyclododecane] which results in decreased expression of APCDD1 mRNA (PMID 38995820)
- [Flame Retardants results in increased abundance of 2,2',4,4'-tetrabromodiphenyl ether] which results in increased expression of ARFGEF2 mRNA (PMID 38995820)
- [Flame Retardants results in increased abundance of hexabromocyclododecane] which results in increased expression of ARFGEF2 mRNA (PMID 38995820)
- [Flame Retardants results in increased abundance of 2,2',4,4'-tetrabromodiphenyl ether] which results in increased expression of ARHGAP12 mRNA (PMID 38995820)
- [Flame Retardants results in increased abundance of hexabromocyclododecane] which results in increased expression of ARHGAP12 mRNA (PMID 38995820)
- [Flame Retardants results in increased abundance of 2,2',4,4'-tetrabromodiphenyl ether] which results in decreased expression of ARHGAP28 mRNA (PMID 38995820)
- [Flame Retardants results in increased abundance of hexabromocyclododecane] which results in decreased expression of ARHGAP28 mRNA (PMID 38995820)
- [Flame Retardants results in increased abundance of 2,2',4,4'-tetrabromodiphenyl ether] which results in increased expression of ARL2 mRNA (PMID 38995820)
- [Flame Retardants results in increased abundance of hexabromocyclododecane] which results in increased expression of ARL2 mRNA (PMID 38995820)
- [Flame Retardants results in increased abundance of 2,2',4,4'-tetrabromodiphenyl ether] which results in increased expression of ARL5B mRNA (PMID 38995820)
- [Flame Retardants results in increased abundance of hexabromocyclododecane] which results in increased expression of ARL5B mRNA (PMID 38995820)
- [Flame Retardants results in increased abundance of 2,2',4,4'-tetrabromodiphenyl ether] which results in increased expression of ARL8B mRNA (PMID 38995820)
- [Flame Retardants results in increased abundance of hexabromocyclododecane] which results in increased expression of ARL8B mRNA (PMID 38995820)
- [Flame Retardants results in increased abundance of 2,2',4,4'-tetrabromodiphenyl ether] which results in decreased expression of ARNT2 mRNA (PMID 38995820)
- [Flame Retardants results in increased abundance of hexabromocyclododecane] which results in decreased expression of ARNT2 mRNA (PMID 38995820)
- [Flame Retardants results in increased abundance of 2,2',4,4'-tetrabromodiphenyl ether] which results in decreased expression of ARNTL mRNA (PMID 38995820)
- [Flame Retardants results in increased abundance of hexabromocyclododecane] which results in decreased expression of ARNTL mRNA (PMID 38995820)
- [Flame Retardants results in increased abundance of 2,2',4,4'-tetrabromodiphenyl ether] which results in increased expression of ASXL2 mRNA (PMID 38995820)
- [Flame Retardants results in increased abundance of hexabromocyclododecane] which results in increased expression of ASXL2 mRNA (PMID 38995820)
- [Flame Retardants results in increased abundance of 2,2',4,4'-tetrabromodiphenyl ether] which results in increased expression of ATM mRNA (PMID 38995820)
- [Flame Retardants results in increased abundance of hexabromocyclododecane] which results in increased expression of ATM mRNA (PMID 38995820)
- [Flame Retardants results in increased abundance of 2,2',4,4'-tetrabromodiphenyl ether] which results in decreased expression of ATOH8 mRNA (PMID 38995820)
- [Flame Retardants results in increased abundance of hexabromocyclododecane] which results in decreased expression of ATOH8 mRNA (PMID 38995820)
- [Flame Retardants results in increased abundance of 2,2',4,4'-tetrabromodiphenyl ether] which results in increased expression of ATP6AP1 mRNA (PMID 38995820)
- [Flame Retardants results in increased abundance of hexabromocyclododecane] which results in increased expression of ATP6AP1 mRNA (PMID 38995820)
- [Flame Retardants results in increased abundance of 2,2',4,4'-tetrabromodiphenyl ether] which results in increased expression of ATP6AP2 mRNA (PMID 38995820)
- [Flame Retardants results in increased abundance of hexabromocyclododecane] which results in increased expression of ATP6AP2 mRNA (PMID 38995820)
- [Flame Retardants results in increased abundance of 2,2',4,4'-tetrabromodiphenyl ether] which results in increased expression of ATP6V0D1 mRNA (PMID 38995820)
- [Flame Retardants results in increased abundance of hexabromocyclododecane] which results in increased expression of ATP6V0D1 mRNA (PMID 38995820)
- [Flame Retardants results in increased abundance of 2,2',4,4'-tetrabromodiphenyl ether] which results in increased expression of ATP6V0E mRNA (PMID 38995820)
- [Flame Retardants results in increased abundance of hexabromocyclododecane] which results in decreased expression of ATP6V0E mRNA (PMID 38995820)
- [Flame Retardants results in increased abundance of 2,2',4,4'-tetrabromodiphenyl ether] which results in increased expression of ATP6V1A mRNA (PMID 38995820)
- [Flame Retardants results in increased abundance of hexabromocyclododecane] which results in increased expression of ATP6V1A mRNA (PMID 38995820)
- [Flame Retardants results in increased abundance of 2,2',4,4'-tetrabromodiphenyl ether] which results in increased expression of ATP6V1B2 mRNA (PMID 38995820)
- [Flame Retardants results in increased abundance of hexabromocyclododecane] which results in increased expression of ATP6V1B2 mRNA (PMID 38995820)
- [Flame Retardants results in increased abundance of 2,2',4,4'-tetrabromodiphenyl ether] which results in increased expression of ATP6V1C1 mRNA (PMID 38995820)
- [Flame Retardants results in increased abundance of hexabromocyclododecane] which results in increased expression of ATP6V1C1 mRNA (PMID 38995820)
- [Flame Retardants results in increased abundance of 2,2',4,4'-tetrabromodiphenyl ether] which results in increased expression of ATP6V1D mRNA (PMID 38995820)
- [Flame Retardants results in increased abundance of hexabromocyclododecane] which results in increased expression of ATP6V1D mRNA (PMID 38995820)
- [Flame Retardants results in increased abundance of 2,2',4,4'-tetrabromodiphenyl ether] which results in increased expression of ATP6V1E1 mRNA (PMID 38995820)
- [Flame Retardants results in increased abundance of hexabromocyclododecane] which results in increased expression of ATP6V1E1 mRNA (PMID 38995820)
- [Flame Retardants results in increased abundance of 2,2',4,4'-tetrabromodiphenyl ether] which results in increased expression of ATP6V1F mRNA (PMID 38995820)
- [Flame Retardants results in increased abundance of hexabromocyclododecane] which results in increased expression of ATP6V1F mRNA (PMID 38995820)
- [Flame Retardants results in increased abundance of 2,2',4,4'-tetrabromodiphenyl ether] which results in increased expression of AVL9 mRNA (PMID 38995820)
- [Flame Retardants results in increased abundance of hexabromocyclododecane] which results in increased expression of AVL9 mRNA (PMID 38995820)
- [Flame Retardants results in increased abundance of 2,2',4,4'-tetrabromodiphenyl ether] which results in decreased expression of BDNF mRNA (PMID 38995820)
- [Flame Retardants results in increased abundance of hexabromocyclododecane] which results in decreased expression of BDNF mRNA (PMID 38995820)
- [Flame Retardants results in increased abundance of 2,2',4,4'-tetrabromodiphenyl ether] which results in increased expression of BMP2K mRNA (PMID 38995820)
- [Flame Retardants results in increased abundance of hexabromocyclododecane] which results in increased expression of BMP2K mRNA (PMID 38995820)
- [Flame Retardants results in increased abundance of 2,2',4,4'-tetrabromodiphenyl ether] which results in increased expression of BRI3 mRNA (PMID 38995820)
- [Flame Retardants results in increased abundance of hexabromocyclododecane] which results in increased expression of BRI3 mRNA (PMID 38995820)
- [Flame Retardants results in increased abundance of 2,2',4,4'-tetrabromodiphenyl ether] which results in decreased expression of C1QTNF1 mRNA (PMID 38995820)
- [Flame Retardants results in increased abundance of hexabromocyclododecane] which results in decreased expression of C1QTNF1 mRNA (PMID 38995820)
- ESR1 gene mutant form inhibits the reaction [Flame Retardants results in increased expression of CACNA1G mRNA] (PMID 29112739)
- ESR1 gene mutant form inhibits the reaction [Flame Retardants results in increased expression of CACNA1H mRNA] (PMID 29112739)
- ESR1 gene mutant form inhibits the reaction [Flame Retardants results in increased expression of CACNA1I mRNA] (PMID 29112739)
- [Flame Retardants results in increased abundance of 2,2',4,4'-tetrabromodiphenyl ether] which results in decreased expression of CALU mRNA (PMID 38995820)
- [Flame Retardants results in increased abundance of hexabromocyclododecane] which results in decreased expression of CALU mRNA (PMID 38995820)
- [Flame Retardants results in increased abundance of 2,2',4,4'-tetrabromodiphenyl ether] which results in increased expression of CAMK2D mRNA (PMID 38995820)
- [Flame Retardants results in increased abundance of hexabromocyclododecane] which results in increased expression of CAMK2D mRNA (PMID 38995820)
- ESR1 gene mutant form inhibits the reaction [Flame Retardants results in decreased expression of CARTPT mRNA] (PMID 29112739)
- [Flame Retardants results in increased abundance of 2,2',4,4'-tetrabromodiphenyl ether] which results in decreased expression of CAVIN1 mRNA (PMID 38995820)
- [Flame Retardants results in increased abundance of hexabromocyclododecane] which results in decreased expression of CAVIN1 mRNA (PMID 38995820)
- [Flame Retardants results in increased abundance of 2,2',4,4'-tetrabromodiphenyl ether] which results in increased expression of CCDC181 mRNA (PMID 38995820)
- [Flame Retardants results in increased abundance of hexabromocyclododecane] which results in increased expression of CCDC181 mRNA (PMID 38995820)
- [Flame Retardants results in increased abundance of 2,2',4,4'-tetrabromodiphenyl ether] which results in decreased expression of CCDC80 mRNA (PMID 38995820)
- [Flame Retardants results in increased abundance of hexabromocyclododecane] which results in decreased expression of CCDC80 mRNA (PMID 38995820)
- [Flame Retardants results in increased abundance of 2,2',4,4'-tetrabromodiphenyl ether] which results in increased expression of CCDC93 mRNA (PMID 38995820)
- [Flame Retardants results in increased abundance of hexabromocyclododecane] which results in increased expression of CCDC93 mRNA (PMID 38995820)
- [Flame Retardants results in increased abundance of 2,2',4,4'-tetrabromodiphenyl ether] which results in decreased expression of CCDC9B mRNA (PMID 38995820)
- [Flame Retardants results in increased abundance of hexabromocyclododecane] which results in decreased expression of CCDC9B mRNA (PMID 38995820)
- [Flame Retardants results in increased abundance of 2,2',4,4'-tetrabromodiphenyl ether] which results in increased expression of CCL9 mRNA (PMID 38995820)
- [Flame Retardants results in increased abundance of hexabromocyclododecane] which results in decreased expression of CCL9 mRNA (PMID 38995820)
- [Flame Retardants results in increased abundance of 2,2',4,4'-tetrabromodiphenyl ether] which results in decreased expression of CCN4 mRNA (PMID 38995820)
- [Flame Retardants results in increased abundance of hexabromocyclododecane] which results in decreased expression of CCN4 mRNA (PMID 38995820)
- [Flame Retardants results in increased abundance of 2,2',4,4'-tetrabromodiphenyl ether] which results in decreased expression of CD248 mRNA (PMID 38995820)
- [Flame Retardants results in increased abundance of hexabromocyclododecane] which results in decreased expression of CD248 mRNA (PMID 38995820)
- ESR1 gene mutant form inhibits the reaction [Flame Retardants results in decreased expression of CD36 mRNA] (PMID 29112739)
- [Flame Retardants results in increased abundance of 2,2',4,4'-tetrabromodiphenyl ether] which results in decreased expression of CDC42EP1 mRNA (PMID 38995820)
- [Flame Retardants results in increased abundance of hexabromocyclododecane] which results in decreased expression of CDC42EP1 mRNA (PMID 38995820)
- [Flame Retardants results in increased abundance of 2,2',4,4'-tetrabromodiphenyl ether] which results in decreased expression of CDC42EP2 mRNA (PMID 38995820)
- [Flame Retardants results in increased abundance of hexabromocyclododecane] which results in decreased expression of CDC42EP2 mRNA (PMID 38995820)
- [Flame Retardants results in increased abundance of 2,2',4,4'-tetrabromodiphenyl ether] which results in decreased expression of CDH26 mRNA (PMID 38995820)
- [Flame Retardants results in increased abundance of hexabromocyclododecane] which results in decreased expression of CDH26 mRNA (PMID 38995820)
- [Flame Retardants results in increased abundance of 2,2',4,4'-tetrabromodiphenyl ether] which affects the expression of CDKN1A protein (PMID 38995820)
- [Flame Retardants results in increased abundance of hexabromocyclododecane] which affects the expression of CDKN1A protein (PMID 38995820)
- [Flame Retardants results in increased abundance of tetrabromobisphenol A] which results in increased expression of CDKN1A protein (PMID 38995820)
- [Flame Retardants results in increased abundance of 2,2',4,4'-tetrabromodiphenyl ether] which results in increased expression of CDT1 mRNA (PMID 38995820)
- [Flame Retardants results in increased abundance of hexabromocyclododecane] which results in increased expression of CDT1 mRNA (PMID 38995820)
- [Flame Retardants results in increased abundance of 2,2',4,4'-tetrabromodiphenyl ether] which results in increased expression of CHMP2B mRNA (PMID 38995820)
- [Flame Retardants results in increased abundance of hexabromocyclododecane] which results in increased expression of CHMP2B mRNA (PMID 38995820)
- [Flame Retardants results in increased abundance of 2,2',4,4'-tetrabromodiphenyl ether] which results in decreased expression of CKAP4 mRNA (PMID 38995820)
- [Flame Retardants results in increased abundance of hexabromocyclododecane] which results in decreased expression of CKAP4 mRNA (PMID 38995820)
- [Flame Retardants results in increased abundance of 2,2',4,4'-tetrabromodiphenyl ether] which results in increased expression of CLBA1 mRNA (PMID 38995820)
- [Flame Retardants results in increased abundance of hexabromocyclododecane] which results in increased expression of CLBA1 mRNA (PMID 38995820)
- [Flame Retardants results in increased abundance of 2,2',4,4'-tetrabromodiphenyl ether] which results in increased expression of CLCN7 mRNA (PMID 38995820)
- [Flame Retardants results in increased abundance of hexabromocyclododecane] which results in increased expression of CLCN7 mRNA (PMID 38995820)
- [Flame Retardants results in increased abundance of 2,2',4,4'-tetrabromodiphenyl ether] which results in increased expression of CLN5 mRNA (PMID 38995820)
- [Flame Retardants results in increased abundance of hexabromocyclododecane] which results in increased expression of CLN5 mRNA (PMID 38995820)
- [Flame Retardants results in increased abundance of 2,2',4,4'-tetrabromodiphenyl ether] which results in increased expression of CLTA mRNA (PMID 38995820)
- [Flame Retardants results in increased abundance of hexabromocyclododecane] which results in increased expression of CLTA mRNA (PMID 38995820)
- [Flame Retardants results in increased abundance of 2,2',4,4'-tetrabromodiphenyl ether] which results in increased expression of CMTM3 mRNA (PMID 38995820)
- [Flame Retardants results in increased abundance of hexabromocyclododecane] which results in decreased expression of CMTM3 mRNA (PMID 38995820)
- [Flame Retardants results in increased abundance of 2,2',4,4'-tetrabromodiphenyl ether] which results in increased expression of CNDP2 mRNA (PMID 38995820)
- [Flame Retardants results in increased abundance of hexabromocyclododecane] which results in increased expression of CNDP2 mRNA (PMID 38995820)
- [Flame Retardants results in increased abundance of 2,2',4,4'-tetrabromodiphenyl ether] which results in decreased expression of CNPY4 mRNA (PMID 38995820)
- [Flame Retardants results in increased abundance of hexabromocyclododecane] which results in decreased expression of CNPY4 mRNA (PMID 38995820)
- [Flame Retardants results in increased abundance of 2,2',4,4'-tetrabromodiphenyl ether] which results in decreased expression of COL1A1 mRNA (PMID 38995820)
- [Flame Retardants results in increased abundance of hexabromocyclododecane] which results in decreased expression of COL1A1 mRNA (PMID 38995820)
- [Flame Retardants results in increased abundance of 2,2',4,4'-tetrabromodiphenyl ether] which results in decreased expression of COL1A2 mRNA (PMID 38995820)
- [Flame Retardants results in increased abundance of hexabromocyclododecane] which results in decreased expression of COL1A2 mRNA (PMID 38995820)
- [Flame Retardants results in increased abundance of 2,2',4,4'-tetrabromodiphenyl ether] which results in decreased expression of COL3A1 mRNA (PMID 38995820)
- [Flame Retardants results in increased abundance of hexabromocyclododecane] which results in decreased expression of COL3A1 mRNA (PMID 38995820)
- [Flame Retardants results in increased abundance of 2,2',4,4'-tetrabromodiphenyl ether] which results in decreased expression of COL5A1 mRNA (PMID 38995820)
- [Flame Retardants results in increased abundance of hexabromocyclododecane] which results in decreased expression of COL5A1 mRNA (PMID 38995820)
- [Flame Retardants results in increased abundance of 2,2',4,4'-tetrabromodiphenyl ether] which results in decreased expression of COL5A2 mRNA (PMID 38995820)
- [Flame Retardants results in increased abundance of hexabromocyclododecane] which results in decreased expression of COL5A2 mRNA (PMID 38995820)
- [Flame Retardants results in increased abundance of 2,2',4,4'-tetrabromodiphenyl ether] which results in decreased expression of COL6A1 mRNA (PMID 38995820)
- [Flame Retardants results in increased abundance of hexabromocyclododecane] which results in decreased expression of COL6A1 mRNA (PMID 38995820)
- [Flame Retardants results in increased abundance of 2,2',4,4'-tetrabromodiphenyl ether] which results in decreased expression of COL6A2 mRNA (PMID 38995820)
- [Flame Retardants results in increased abundance of hexabromocyclododecane] which results in decreased expression of COL6A2 mRNA (PMID 38995820)
